Essential genes

Organism: Bacillus subtilis 168
Source: SubtiWiki functional category

Parent categories: Groups of genes

Genes and their functions:
- accA (BSU_29200): production of malonyl-CoA, the substrate for fatty acid biosynthesis
- accB (BSU_24350): production of malonyl-CoA, the substrate for fatty acid biosynthesis
- accC (BSU_24340): production of malonyl-CoA, the substrate for fatty acid biosynthesis
- accD (BSU_29210): production of malonyl-CoA, the substrate for fatty acid biosynthesis
- acpA (BSU_15920): fatty acid biosynthesis
- acpS (BSU_04620): fatty acid biosynthesis
- adk (BSU_01370): ADP formation
- alaS (BSU_27410): translation
- alr (BSU_04640): peptidoglycan biosynthesis
- argS (BSU_37330): translation
- aroE (BSU_22600): biosynthesis of aromatic amino acids
- aroF (BSU_22710): biosynthesis of aromatic amino acids
- aroK (BSU_03150): biosynthesis of aromatic amino acids
- asd (BSU_16750): biosynthesis of threonine, lysine, dipicolic acid, peptidoglycan
- aspS (BSU_27550): translation
- birA (BSU_22440): regulation of biotin synthesis, addition of biotin to proteins
- bsuMA (BSU_06060): BsuM DNA modification
- bsuMB (BSU_06070): BsuM DNA modification
- cca (BSU_22450): tRNA modification
- cdsA (BSU_16540): biosynthesis of phospholipids
- cmk (BSU_22890): synthesis of CTP and dCTP
- coaBC (BSU_15700): biosynthesis of coenzyme A
- coaD (BSU_15020): biosynthesis of coenzyme A
- coaE (BSU_29060): synthesis of coenzyme A
- cysS (BSU_00940): translation
- dapA (BSU_16770): biosynthesis of lysine and peptidoglycan
- dapB (BSU_22490): biosynthesis of lysine and peptidoglycan
- dapF (BSU_32170): biosynthesis of lysine and peptidoglycan
- dapG (BSU_16760): biosynthesis of lysine and peptidoglycan
- ddl (BSU_04560): peptidoglycan precursor biosynthesis
- dfrA (BSU_21810): biosynthesis of folate
- divIB (BSU_15240): septum formation
- divIC (BSU_00620): septum formation
- dnaA (BSU_00010): DNA replication
- dnaB (BSU_28990): DNA replication
- dnaC (BSU_40440): DNA replication
- dnaD (BSU_22350): DNA replication
- dnaE (BSU_29230): DNA replication(lagging strand)
- dnaG (BSU_25210): DNA replication
- dnaI (BSU_28980): DNA replication
- dnaN (BSU_00020): DNA replication, DNA repair
- dnaX (BSU_00190): DNA replication
- dxs (BSU_24270): biosynthesis of thiamine, MEP pathway of isoprenoid biosynthesis
- engA (BSU_22840): ribosome assembly
- eno (BSU_33900): enzyme in glycolysis/ gluconeogenesis
- era (BSU_25290): ribosome assembly
- fabD (BSU_15900): fatty acid biosynthesis
- fabF (BSU_11340): fatty acid biosynthesis
- fabG (BSU_15910): fatty acid biosynthesis
- ffh (BSU_15980): presecretory protein translocation
- folB (BSU_00780): biosynthesis of folate
- folC (BSU_28080): biosynthesis of folate
- folE (BSU_22780): biosynthesis of folate and queuosine
- folK (BSU_00790): biosynthesis of folate
- fpa (BSU_14840): control of iron homeostasis
- frr (BSU_16520): translation
- ftsA (BSU_15280): formation of Z-ring
- ftsL (BSU_15150): Z-ring maturation and focusing septal peptidoglycan synthesis
- ftsW (BSU_14850): cell division
- ftsY (BSU_15950): protein secretion
- ftsZ (BSU_15290): formation of Z-ring
- fusA (BSU_01120): translation
- gapA (BSU_33940): catabolic enzyme in glycolysis
- gatA (BSU_06680): translation
- gatB (BSU_06690): translation
- gatC (BSU_06670): translation
- gcaD (BSU_00500): cell wall metabolism
- glmM (BSU_01770): cell wall synthesis, control of c-di-AMP synthesis
- glmS (BSU_01780): cell wall synthesis
- gltX (BSU_00920): translation
- glyQ (BSU_25270): translation
- glyS (BSU_25260): translation
- gmk (BSU_15680): GTP biosynthesis
- groEL (BSU_06030): protein folding and re-folding
- groES (BSU_06020): protein folding and re-folding
- gyrA (BSU_00070): DNA supercoiling, control of replication initiation, resolution of head-on DNA replication-Transcription conflicts
- gyrB (BSU_00060): DNA supercoiling, control of replication initiation, resolution of head-on DNA replication-Transcription conflicts
- hbs (BSU_22790): DNA packaging, regulation of nucleoid compaction, required for the initiation of DNA replication
- hisS (BSU_27560): translation
- holA (BSU_25560): DNA replication
- holB (BSU_00310): DNA replication
- ileS (BSU_15430): translation
- infA (BSU_01390): translation
- infB (BSU_16630): translation
- infC (BSU_28870): translation
- ispC (BSU_16550): MEP pathway of isoprenoid biosynthesis
- ispD (BSU_00900): MEP pathway of isoprenoid biosynthesis
- ispE (BSU_00460): MEP pathway of isoprenoid biosynthesis
- ispF (BSU_00910): MEP pathway of isoprenoid biosynthesis
- ispG (BSU_25070): MEP pathway of isoprenoid biosynthesis
- ispH (BSU_25160): MEP pathway of isoprenoid biosynthesis
- leuS (BSU_30320): translation
- ligA (BSU_06620): replication
- lysS (BSU_00820): translation
- mbl (BSU_36410): cell shape determination
- menA (BSU_38490): biosynthesis of menaquinone
- menB (BSU_30800): biosynthesis of menaquinone
- menC (BSU_30780): biosynthesis of menaquinone
- menD (BSU_30820): biosynthesis of menaquinone
- menE (BSU_30790): biosynthesis of menaquinone
- metK (BSU_30550): S-adenosylmethionine synthesis
- metS (BSU_00380): translation
- mgtE (BSU_13300): magnesium uptake
- mnaA (BSU_35660): biosynthesis of teichoic acid
- mraY (BSU_15190): peptidoglycan precursor biosynthesis
- mreB (BSU_28030): cell shape determination
- mreC (BSU_28020): cell shape determation
- mreD (BSU_28010): cell shape determation
- mrpA (BSU_31600): sodium export
- mrpB (BSU_31610): sodium export
- mrpC (BSU_31620): sodium export
- mrpD (BSU_31630): sodium export
- mrpE (BSU_31640): sodium export
- mrpF (BSU_31650): sodium export
- mrpG (BSU_31660): sodium export
- murAA (BSU_36760): peptidoglycan precursor biosynthesis
- murB (BSU_15230): peptidoglycan precursor biosynthesis
- murC (BSU_29790): peptidoglycan precursor biosynthesis
- murD (BSU_15200): peptidoglycan precursor biosynthesis
- murE (BSU_15180): peptidoglycan precursor biosynthesis
- murF (BSU_04570): peptidoglycan precursor biosynthesis
- murG (BSU_15220): peptidoglycan precursor biosynthesis
- nadD (BSU_25640): NAD biosynthesis
- nadE (BSU_03130): NAD biosynthesis
- nadF (BSU_11610): generation of NADP from NAD
- nrdE (BSU_17380): synthesis of deoxyribonucleoside triphosphates
- nrdF (BSU_17390): synthesis of deoxyribonucleoside triphosphates
- nrdI (BSU_17370): synthesis of deoxyribonucleoside triphosphates
- nusA (BSU_16600): transcription
- obg (BSU_27920): ribosome assembly, may be required to stimulate activity
- parC (BSU_18100): chromosome segregation and compaction, resolution of head-on DNA replication-Transcription conflicts
- parE (BSU_18090): chromosome segregation and compaction, resolution of head-on DNA replication-Transcription conflicts
- patA (BSU_14000): biosynthesis of lysine and peptidoglycan
- pbpB (BSU_15160): septation, cell division
- pcrA (BSU_06610): coupling of DNA replication, transcription, recombination and segregation
- pgm (BSU_33910): enzyme in glycolysis / gluconeogenesis
- pgpP (BSU_25680): phospholipid biosynthesis
- pgsA (BSU_16920): biosynthesis of phospholipids
- pheS (BSU_28640): translation
- pheT (BSU_28630): translation
- plsC (BSU_09540): biosynthesis of phospholipids
- plsX (BSU_15890): biosynthesis of phospholipids
- plsY (BSU_18070): biosynthesis of phospholipids
- pncB (BSU_31750): NAD salvage and biosynthesis
- polC (BSU_16580): DNA replication
- ppaC (BSU_40550): recovery of phosphate ions from pyrophosphate
- prfA (BSU_37010): translation
- prfB (BSU_35290): translation
- priA (BSU_15710): DNA replication initiation
- proS (BSU_16570): translation
- prp (BSU_27950): maturation of ribosomal protein L27
- prs (BSU_00510): phosphoribosylpyrophosphate synthesis (biosynthesis of histidine)
- prsA (BSU_09950): protein folding
- pth (BSU_00530): ribosome-associated quality control
- pyrG (BSU_37150): pyrimidine biosynthesis
- pyrH (BSU_16510): pyrimidine biosynthesis
- racE (BSU_28390): peptidoglycan precursor biosynthesis
- rbgA (BSU_16050): Ribosome assembly
- ribC (BSU_16670): FAD biosynthesis
- rnc (BSU_15930): processing and degradation of RNA molecules
- rnjA (BSU_14530): RNA processing
- rnpA (BSU_41050): cleavage of precursor sequences from the 5 ends of pre-tRNAs
- rnpB (BSU_misc_RNA_35): cleavage of precursor sequences from the 5 ends of pre-tRNAs
- rnz (BSU_23840): processing of CCA-less tRNA precursors
- rodA (BSU_38120): control of cell shape and elongation
- rplB (BSU_01190): translation
- rplC (BSU_01160): translation
- rplD (BSU_01170): translation
- rplE (BSU_01280): translation
- rplF (BSU_01310): translation
- rplJ (BSU_01040): translation
- rplL (BSU_01050): translation
- rplM (BSU_01490): translation
- rplN (BSU_01260): translation
- rplP (BSU_01230): translation
- rplQ (BSU_01440): translation
- rplR (BSU_01320): translation
- rplS (BSU_16040): translation
- rplT (BSU_28850): translation
- rplU (BSU_27960): translation
- rplX (BSU_01270): translation
- rpmA (BSU_27940): translation
- rpmD (BSU_01340): translation
- rpoA (BSU_01430): transcription
- rpoB (BSU_01070): transcription
- rpoC (BSU_01080): transcription
- rpsB (BSU_16490): translation
- rpsC (BSU_01220): translation
- rpsD (BSU_29660): translation
- rpsE (BSU_01330): translation
- rpsG (BSU_01110): translation
- rpsH (BSU_01300): translation
- rpsI (BSU_01500): translation
- rpsJ (BSU_01150): translation
- rpsK (BSU_01420): translation
- rpsL (BSU_01100): translation
- rpsM (BSU_01410): translation
- rpsN (BSU_01290): translation
- rpsO (BSU_16680): translation
- rpsP (BSU_15990): translation
- rpsQ (BSU_01250): translation
- rpsR (BSU_40890): translation
- rpsS (BSU_01200): translation
- scpA (BSU_23220): segregation of replication origins
- scr (BSU_misc_RNA_2): presecretory protein translocation
- secA (BSU_35300): protein secretion
- secE (BSU_01000): protein secretion
- secY (BSU_01360): protein secretion
- serS (BSU_00130): translation
- sigA (BSU_25200): transcription
- sknR (BSU_26350): control of prophage gene expression
- smc (BSU_15940): segregation of replication origins
- ssbA (BSU_40900): DNA replication, DNA repair/ recombination
- sufB (BSU_32670): synthesis of iron-sulfur clusters
- sufC (BSU_32710): synthesis of Fe-S clusters
- sufD (BSU_32700): synthesis of Fe-S-clusters
- sufS (BSU_32690): formation of iron-sulfur clusters in proteins
- sufU (BSU_32680): transfer of sulfur from sufS to sufB
- sul (BSU_00770): biosynthesis of folate
- tagA (BSU_35750): biosynthesis of teichoic acid
- tagB (BSU_35760): biosynthesis of teichoic acid
- tagD (BSU_35740): biosynthesis of teichoic acid
- tagF (BSU_35720): biosynthesis of teichoic acid
- tagG (BSU_35710): Biosynthesis of teichoic acid
- tagH (BSU_35700): Biosynthesis of teichoic acid
- tagO (BSU_35530): biosynthesis of teichoic acid
- tilS (BSU_00670): tRNA modification, control of ftsH expression
- tmk (BSU_00280): TTP biosynthesis
- trmD (BSU_16030): tRNA modification
- trmU (BSU_27500): tRNA modification
- trpS (BSU_11420): translation
- trxA (BSU_28500): protection of proteins against oxidative damage
- trxB (BSU_34790): keeps thioredoxin in the reduced state
- tsaB (BSU_05920): tRNA modification
- tsaD (BSU_05940): tRNA modification
- tsf (BSU_16500): translation
- tuaB (BSU_35600): biosynthesis of teichuronic acid
- tufA (BSU_01130): translation
- uppS (BSU_16530): cell wall biosynthesis
- valS (BSU_28090): translation
- walK (BSU_40400): control of cell wall metabolism
- walR (BSU_40410): control of cell wall metabolism
- wapI (BSU_39220): intercellular competition
- xre (BSU_12510): regulation of PBSX prophage gene expression
- yezG (BSU_06811): inhibition of the cytotoxic activity of yeeF
- yhdL (BSU_09510): control of sigM activity
- ykuQ (BSU_14180): biosynthesis of lysine and peptidoglycan
- ykuR (BSU_14190): biosynthesis of lysine and peptidoglycan
- yneF (BSU_17910): unknown
- yqcF (BSU_25870): inhibition of the cytotoxic activity of yqcG
- yqfG (BSU_25320): 16S rRNA maturation
- yrvO (BSU_27510): tRNA modification
- ysxC (BSU_28190): ribosome assembly
- yumC (BSU_32110): redox reactions that involve ferredoxin and flavodoxin
- ywpB (BSU_36370): fatty acid biosynthesis
- yxlC (BSU_38690): control of sigY activity
- yxxD (BSU_39290): inhibition of the cytotoxic activity of yxiD
